N(7)-methylguanine-tRNA biosynthesis in Streptococcus sanguinis (strain SK36)

Class: tRNA modification

Member: tRNA (guanine-N(7)-)-methyltransferase, gene trmB (SSA_1902), UniProt A3CQ23, EC 2.1.1.33
  guanosine(46) in tRNA + S-adenosyl-L-methionine = N(7)-methylguanosine(46) in tRNA + S-adenosyl-L-homocysteine [RHEA:42708]
  Evidence for the pathway: by sequence model
